Hr51, Hormone receptor 51 (Drosophila melanogaster)
===================================================

Lipid-related gene in the LIPID MAPS Proteome Database (LMP008972). Gene ID 36702. UniProt A1ZA01.

Synonyms: CG16801; CG16801/NR2E3; DHR51; Dmel\CG16801; fdx; HR51; Nr2e3; NR2E3; PNR; unf; UNF
Map Location: 51F7-51F7
Similarity: Belongs to the nuclear hormone receptor family.
Similarity: Contains nuclear receptor DNA-binding domain.
GO function: heme binding (IDA); ligand-activated sequence-specific DNA binding RNA polymerase II transcription factor activity (NAS); sequence-specific DNA binding (IEA); steroid hormone receptor activity (IEA); zinc ion binding (IEA)
GO process: axon guidance (IMP); axon regeneration (IMP); imaginal disc-derived wing expansion (IMP); intracellular receptor signaling pathway (NAS); mushroom body development (IMP); neurogenesis (IMP); neuron remodeling (IMP); positive regulation of axon extension involved in axon guidance (IMP)
GO component: nucleus (IEA)
Domains: Nuclear hormone receptor, ligand-binding; Nuclear hormone receptor, ligand-binding, core; Steroid hormone receptor; Zinc finger, NHR/GATA-type; Zinc finger, nuclear hormone receptor-type